Protein lipoylation via endogenous pathway in Nitrosomonas europaea (strain ATCC 19718 / CIP 103999 / KCTC 2705 / NBRC 14298)

Class: Protein modification

Sub-pathway: protein N(6)-(lipoyl)lysine from octanoyl-[acyl-carrier-protein]
Step 1 of 2: Octanoyltransferase, gene lipB (NE1488), UniProt Q82UJ6, EC 2.3.1.181
  octanoyl-[ACP] + L-lysyl-[protein] = N(6)-octanoyl-L-lysyl-[protein] + holo-[ACP] + H(+) [RHEA:17665]
  Location: Cytoplasm
  Evidence for the pathway: by sequence model
Step 2 of 2: Lipoyl synthase, gene lipA (NE1489), UniProt Q82UJ5, EC 2.8.1.8
  [[Fe-S] cluster scaffold protein carrying a second [4Fe-4S](2+) cluster] + N(6)-octanoyl-L-lysyl-[protein] + 2 oxidized [2Fe-2S]-[ferredoxin] + 2 S-adenosyl-L-methionine + 4 H(+) = [[Fe-S] cluster scaffold protein] + N(6)-[(R)-dihydrolipoyl]-L-lysyl-[protein] + 4 Fe(3+) + 2 hydrogen sulfide + 2 5'-deoxyadenosine + 2 L-methionine + 2 reduced [2Fe-2S]-[ferredoxin] [RHEA:16585]
  Cofactors: [4Fe-4S] cluster
  Location: Cytoplasm
  Evidence for the pathway: by sequence model
